Peptide diphthine
KEGG compound C01573
Also called: Diphthine; EF-2 diphthine; Elongation factor 2 diphthine; Diphthine-[translation elongation factor 2]

Properties
- Formula: C14H21N5O4R2

Reactions
- ATP + Peptide diphthine + Ammonia + H+ <=> AMP + Diphosphate + Peptide diphthamide (R03613, EC 6.3.1.14)
- S-Adenosyl-L-methionine + Peptide 2-[3-carboxy-3-(dimethylammonio)propyl]-L-histidine <=> S-Adenosyl-L-homocysteine + Peptide diphthine (R08469, EC 2.1.1.98)
- 3 S-Adenosyl-L-methionine + Peptide 2-(3-carboxy-3-aminopropyl)-L-histidine <=> 3 S-Adenosyl-L-homocysteine + Peptide diphthine (R10306, EC 2.1.1.98)
- Peptide diphthine methyl ester + H2O <=> Peptide diphthine + Methanol (R11166, EC 3.1.1.97)

Comment
- Generic compound in reaction hierarchy
- Precursor of Diphthamide
- Modified histidine residue of elongation factor 2(EF-2)

Cross-references
- PubChem: 4730
